EC 2.7.9.1: pyruvate, phosphate dikinase (BRENDA) (part 8 of 8)

Renaturation:
- percent decrease of fluorescence intensity (304 nm) for conversion of native protein (0 M urea) to fully denaturation (6 M urea) calculated (23.5%), DELTA G for unfolding of Cent-I (PPDK central domain construct of residues 381-512) in solvent determined (4.3 kcal/mol); [Clostridium] symbiosum [Lin 2006]

Application:
- agriculture (PPDK function during early cereal seed development, seed metabolism); Oryza sativa [Chastain 2006]
- agriculture (modification of the cold sensitivity of a C4 photosynthetic enzyme by employing cereal transformation technology. A significant improvement in the cold stability of PPDK can be achieved when a suffcient quantity of cold-tolerant subunits is expressed in transgenic maize leaves); Zea mays [Ohta 2004]
- agriculture (to improve the cold stability of the PPDK enzyme, studies on cold tolerance in plants); Zea mays [Ohta 2006]
- analysis (PPDK is useful in DNA analysis, method development, overview); Microbispora rosea [Arakawa 2008]
- analysis (pyruvate phosphate dikinase, expressed onto bacterial magnetic particles, PPDK-BacMPs, is utilized in pyrosequencing); Microbispora rosea subsp. aerata [Yoshino 2009]
- diagnostics (the enzyme is a potential diagnostic marker for amoebic liver abscess. Development of a lateral flow dipstick (LFD) test using recombinant PPDK enzyme and evaluation for serodiagnosis of amoebic liver abscess, enzyme detection using mouse anti-human IgG4, directed against the parasite enzyme, conjugated to colloidal gold, overview); Entamoeba histolytica [Saidin 2014]
- drug development (PPDK is a good target in design of antiparasitic agents); Entamoeba histolytica [Stephen 2008]
- drug development (PPDK is not found in vertebrates, so specific inhibitors may be useful for treatment of infections caused by anaerobic protists that depend on pyrophosphate-dependent glycolysis); Giardia intestinalis [Feng 2008]
- drug development (based on its role in the metabolism of microbial human pathogens, PPDK is a potential drug target); [Clostridium] symbiosum [Wu 2013]
- drug development (the enzyme is a good target for anti-parasite drug design); Brugia malayi [Raverdy 2008]
- drug development (the enzyme is a potential herbicide target in C4 plants); Zea mays [Motti 2007]
- pharmacology (drug design, in silico studies on stereo chemical quality of PPDK protein structure, interaction studies to identify promising ligands to inhibit the function of PPDK, possibility of using proposed ligands as inhibitors for intestinal infections caused by Entamoeba histolytica in humans and for related pathogens, virtual screening of ligands to inhibit PPDK by docking studies using compound input libraries, phylogenetic trees of pathogens as further targets for in silico drug design to inhibit PPDK); Entamoeba histolytica [Stephen 2008]

Names used:
- ATP:pyruvate, orthophosphate phosphotransferase; Brugia malayi [Raverdy 2008]
- BAB1_0525 (locus name); Brucella abortus [Zuniga-Ripa 2014]
- C4-PPDK; Zea mays [Zhang 2010]
- C4ppdk; Zea mays [Chen 2014]
- C4ppdkZm1; Zea mays [Chen 2014]
- Cyppdk; Oryza sativa Japonica Group, Zea mays [Wang 2015, Chen 2014]
- CyppdkZm2; Zea mays [Chen 2014]
- cytosolic pyruvate orthophosphate dikinase; Oryza sativa Japonica Group [Wang 2015]
- EhPPDH; Entamoeba histolytica [Varela-Gomez 2004]
- LmxM11.1000; Leishmania mexicana [Rodriguez-Contreras 2014]
- MANES_03G188300; Manihot esculenta [Wang 2018]
- OsPPDKB; Oryza sativa [Kang 2005]
- PPDK; Zea mays, Trypanosoma cruzi, Entamoeba histolytica, Flaveria bidentis, Flaveria brownii, [Clostridium] symbiosum, Streblomastix strix, Trichomonas vaginalis, Thermoproteus tenax, Oryza sativa, Microbispora rosea, Giardia intestinalis, Brugia malayi, Arabidopsis thaliana, Miscanthus x giganteus, Microbispora rosea subsp. aerata, Mesembryanthemum crystallinum, Nicotiana tabacum, Pseudomonas fluorescens, Trypanosoma brucei, Trypanosoma evansi, Brucella abortus, Leishmania mexicana, Solanum lycopersicum, Capsicum annuum, Hoya carnosa, Manihot esculenta, Oryza sativa Japonica Group, Flaveria pringlei, Flaveria trinervia [Nakanishi 2005, Acosta 2004, Saavedra 2005, Haines 2005, Doyle 2005, Ohta 2004, Motti 2007, Burnell 2006, Lin 2006, Slamovits 2006, Stephen 2008, Ohta 2006, Tjaden 2006, Mechin 2007, Chastain 2006, Arakawa 2008, Feng 2008, Lim 2007, Prioul 2008, Raverdy 2008, Chastain 2008, Wang 2008, Yoshino 2009, Zhang 2010, Chastain 2011]
- PPDK; further papers [Taylor 2010, Astley 2011, Trejo-Tellez 2010, Doubnerova Hyskova 2014, Appanna 2016, Saidin 2014, Feng 2014, Alhasawi 2016, Rivero 2016, Gonzalez-Marcano 2016, Zuniga-Ripa 2014, Deramchia 2014, Rodriguez-Contreras 2014, Wu 2013, Famiani 2016, Chen 2014, Jiang 2016, Zhang 2014, Wang 2018, Wang 2020, Zhang 2018b, Minges 2017a, Minges 2017b, Minges 2017c, Ciupka 2017]
- PPDK1; Trypanosoma cruzi, Zea mays [Gonzalez-Marcano 2016, Chen 2014]
- PPDK2; Trypanosoma cruzi, Oryza sativa Japonica Group, Zea mays [Gonzalez-Marcano 2016, Wang 2015, Chen 2014]
- PPDKB; Oryza sativa Japonica Group [Zhang 2018a]
- PPi-dependent pyruvate phosphate dikinase; Trypanosoma cruzi [Gonzalez-Marcano 2016]
- pyrophosphate-dependent pyruvate phosphate dikinase; Giardia intestinalis [Feng 2008]
- pyruvate orthophosphate dikinase; Zea mays, Mesembryanthemum crystallinum, Pseudomonas fluorescens, Solanum lycopersicum, Capsicum annuum, Hoya carnosa, Oryza sativa Japonica Group [Doyle 2005, Burnell 2006, Ohta 2006, Mechin 2007, Zhang 2010, Trejo-Tellez 2010, Appanna 2016, Famiani 2016, Wang 2015, Chen 2014, Jiang 2016, Zhang 2014, Zhang 2018a]
- pyruvate P1 dikinase; Zea mays [Haines 2005]
- pyruvate phoshate dikinase; Zea mays, Streblomastix strix, Trichomonas vaginalis [Motti 2007, Slamovits 2006]
- pyruvate phosphate dikinase; Entamoeba histolytica, Zea mays, [Clostridium] symbiosum, Brugia malayi, Miscanthus x giganteus, Microbispora rosea subsp. aerata, Trypanosoma brucei, Giardia intestinalis, Pseudomonas fluorescens, Trypanosoma evansi, Trypanosoma cruzi, Brucella abortus, Leishmania mexicana [Varela-Gomez 2004, Motti 2007, Lin 2006, Stephen 2008, Lim 2007, Raverdy 2008, Wang 2008, Yoshino 2009, Saidin 2014, Feng 2014, Alhasawi 2016, Rivero 2016, Gonzalez-Marcano 2016, Zuniga-Ripa 2014, Deramchia 2014, Rodriguez-Contreras 2014, Wu 2013, Gonzalez-Marcano 2014]
- pyruvate Pi dikinase; Zea mays [Burnell 2006]
- pyruvate, orthophosphate dikinase; Oryza sativa, Zea mays, Arabidopsis thaliana [Chastain 2006, Chastain 2008, Chastain 2011, Taylor 2010, Astley 2011]
- pyruvate, phoshphate dikinase; Thermoproteus tenax [Tjaden 2006]
- pyruvate, phosphate dikinase 2; Oryza sativa Japonica Group [Wang 2015]
- pyruvate-orthophosphate dikinase; Roseobacter denitrificans OCh 114 [Swingley 2007]
- pyruvate-Pi-dikinase; Zea mays [Prioul 2008]
- ZnPPDK; Zea mays [Nakanishi 2005]

References:
[Nakanishi 2005] Nakanishi, T.; Nakatsu, T.; Matsuoka, M.; Sakata, K.; Kato, H. Crystal structures of pyruvate phosphate dikinase from maize revealed an alternative conformation in the swiveling-domain motion (2005), Biochemistry, 44, 1136-1144.
[Acosta 2004] Acosta, H.; Dubourdieu, M.; Quinones, W.; Caceres, A.; Bringaud, F.; Concepcion, J.L. Pyruvate phosphate dikinase and pyrophosphate metabolism in the glycosome of Trypanosoma cruzi epimastigotes (2004), Comp. Biochem. Physiol. B, 138, 347-356.
[Saavedra 2005] Saavedra, E.; Encalada, R.; Pineda, E.; Jasso-Chavez, R.; Moreno-Sanchez, R. Glycolysis in Entamoeba histolytica. Biochemical characterization of recombinant glycolytic enzymes and flux control analysis (2005), FEBS J., 272, 1767-1783.
[Haines 2005] Haines, D.S.; Burnell, J.N.; Doyle, J.R.; Llewellyn, L.E.; Motti, C.A.; Tapiolas, D.M. Translation of in vitro inhibition by marine natural products of the C4 acid cycle enzyme pyruvate Pi dikinase to in vivo C4 plant tissue death (2005), J. Agric. Food Chem., 53, 3856-3862.
[Varela-Gomez 2004] Varela-Gomez, M.; Moreno-Sanchez, R.; Pardo, J.P.; Perez-Montfort, R. Kinetic mechanism and metabolic role of pyruvate phosphate dikinase from Entamoeba histolytica (2004), J. Biol. Chem., 279, 54124-54130.
[Doyle 2005] Doyle, J.R.; Burnell, J.N.; Haines, D.S.; Llewellyn, L.E.; Motti, C.A.; Tapiolas, D.M. A rapid screening method to detect specific inhibitors of pyruvate orthophosphate dikinase as leads for C4 plant-selective herbicides (2005), J. Biomol. Screen., 10, 67-75.
[Kang 2005] Kang, H.G.; Park, S.; Matsuoka, M.; An, G. White-core endosperm floury endosperm-4 in rice is generated by knockout mutations in the C-type pyruvate orthophosphate dikinase gene (OsPPDKB) (2005), Plant J., 42, 901-911.
[Ohta 2004] Ohta, S.; Ishida, Y.; Usami, S. Expression of cold-tolerant pyruvate, orthophosphate dikinase cDNA, and heterotetramer formation in transgenic maize plants (2004), Transgenic Res., 13, 475-485.
[Motti 2007] Motti, C.A.; Bourne, D.G.; Burnell, J.N.; Doyle, J.R.; Haines, D.S.; Liptrot, C.H.; Llewellyn, L.E.; Ludke, S.; Muirhead, A.; Tapiolas, D.M. Screening marine fungi for inhibitors of the C4 plant enzyme pyruvate phosphate dikinase: unguinol as a potential novel herbicide candidate (2007), Appl. Environ. Microbiol., 73, 1921-1927.
[Burnell 2006] Burnell, J.N.; Chastain, C.J. Cloning and expression of maize-leaf pyruvate, Pi dikinase regulatory protein gene (2006), Biochem. Biophys. Res. Commun., 345, 675-680.
[Lin 2006] Lin, Y.; Lusin, J.D.; Ye, D.; Dunaway-Mariano, D.; Ames, J.B. Examination of the structure, stability, and catalytic potential in the engineered phosphoryl carrier domain of pyruvate phosphate dikinase (2006), Biochemistry, 45, 1702-1711.
[Slamovits 2006] Slamovits, C.H.; Keeling, P.J. Pyruvate-phosphate dikinase of oxymonads and parabasalia and the evolution of pyrophosphate-dependent glycolysis in anaerobic eukaryotes (2006), Eukaryot. Cell, 5, 148-154.
[Stephen 2008] Stephen, P.; Vijayan, R.; Bhat, A.; Subbarao, N.; Bamezai, R.N. Molecular modeling on pyruvate phosphate dikinase of Entamoeba histolytica and in silico virtual screening for novel inhibitors (2008), J. Comput. Aided Mol. Des., 22, 647-660.
[Ohta 2006] Ohta, S.; Ishida, Y.; Usami, S. High-level expression of cold-tolerant pyruvate, orthophosphate dikinase from a genomic clone with site-directed mutations in transgenic maize (2006), Mol. Breed., 18, 29-38.
[Tjaden 2006] Tjaden, B.; Plagens, A.; Doerr, C.; Siebers, B.; Hensel, R. Phosphoenolpyruvate synthetase and pyruvate, phosphate dikinase of Thermoproteus tenax: key pieces in the puzzle of archaeal carbohydrate metabolism (2006), Mol. Microbiol., 60, 287-298.
[Mechin 2007] Mechin, V.; Thevenot, C.; Le Guilloux, M.; Prioul, J.L.; Damerval, C. Developmental analysis of maize endosperm proteome suggests a pivotal role for pyruvate orthophosphate dikinase (2007), Plant Physiol., 143, 1203-1219.
[Chastain 2006] Chastain, C.J.; Heck, J.W.; Colquhoun, T.A.; Voge, D.G.; Gu, X.Y. Posttranslational regulation of pyruvate, orthophosphate dikinase in developing rice (Oryza sativa) seeds (2006), Planta, 224, 924-934.
[Arakawa 2008] Arakawa, H.; Karasawa, K.; Munakata, E.; Obinata, R.; Maeda, M.; Suzuki, S.; Kamahori, M.; Kambara, H. Development of bioluminescent pyrophosphate assay using pyruvate phosphate dikinase and its application to single-nucleotide polymorphism analysis (2008), Anal. Biochem., 379, 86-90.
[Feng 2008] Feng, X.M.; Cao, L.J.; Adam, R.D.; Zhang, X.C.; Lu, S.Q. The catalyzing role of PPDK in Giardia lamblia (2008), Biochem. Biophys. Res. Commun., 367, 394-398.
[Lim 2007] Lim, K.; Read, R.J.; Chen, C.C.; Tempczyk, A.; Wei, M.; Ye, D.; Wu, C.; Dunaway-Mariano, D.; Herzberg, O. Swiveling domain mechanism in pyruvate phosphate dikinase (2007), Biochemistry, 46, 14845-14853.
[Prioul 2008] Prioul, J.L.; Mechin, V.; Damerval, C. Molecular and biochemical mechanisms in maize endosperm development: The role of pyruvate-Pi-dikinase and Opaque-2 in the control of C/N ratio (2008), C. R. Biol., 331, 772-779.
[Raverdy 2008] Raverdy, S.; Foster, J.M.; Roopenian, E.; Carlow, C.K. The Wolbachia endosymbiont of Brugia malayi has an active pyruvate phosphate dikinase (2008), Mol. Biochem. Parasitol., 160, 163-166.
[Chastain 2008] Chastain, C.J.; Xu, W.; Parsley, K.; Sarath, G.; Hibberd, J.M.; Chollet, R. The pyruvate, orthophosphate dikinase regulatory proteins of Arabidopsis possess a novel, unprecedented Ser/Thr protein kinase primary structure (2008), Plant J., 53, 854-863.
[Wang 2008] Wang, D.; Portis, A.R.; Moose, S.P.; Long, S.P. Cool C4 photosynthesis: pyruvate pi dikinase expression and activity corresponds to the exceptional cold tolerance of carbon assimilation in Miscanthus x giganteus (2008), Plant Physiol., 148, 557-567.
[Swingley 2007] Swingley, W.D.; Sadekar, S.; Mastrian, S.D.; Matthies, H.J.; Hao J.; Ramos, H.; Acharya, C.R.; Conrad, A.L.; Taylor, H.L.; Dejesa, L.C.; Shah, M.K.; O'huallachain, M.E.; Lince, M.T.; Blankenship, R.E.; Beatty, J.T.; Touchman, J.W. The complete genome sequence of Roseobacter denitrificans reveals a mixotrophic rather than photosynthetic metabolism (2007), J. Bacteriol., 189, 683-690.
[Yoshino 2009] Yoshino, T.; Nishimura, T.; Mori, T.; Suzuki, S.; Kambara, H.; Takeyama, H.; Matsunaga, T. Nano-sized bacterial magnetic particles displaying pyruvate phosphate dikinase for pyrosequencing (2009), Biotechnol. Bioeng., 103, 130-137.
[Zhang 2010] Zhang, J.; Bandyopadhyay, A.; Sellappan, K.; Wang, G.; Xie, H.; Datta, K.; Datta, S. Characterization of a C4 maize pyruvate orthophosphate dikinase expressed in C3 transgenic rice plants (2010), Afr. J. Biotechnol., 9, 234-242.
[Chastain 2011] Chastain, C.J.; Failing, C.J.; Manandhar, L.; Zimmerman, M.A.; Lakner, M.M.; Nguyen, T.H. Functional evolution of C4 pyruvate, orthophosphate dikinase (2011), J. Exp. Bot., 62, 3083-3091.
[Taylor 2010] Taylor, L.; Nunes-Nesi, A.; Parsley, K.; Leiss, A.; Leach, G.; Coates, S.; Wingler, A.; Fernie, A.R.; Hibberd, J.M. Cytosolic pyruvate,orthophosphate dikinase functions in nitrogen remobilization during leaf senescence and limits individual seed growth and nitrogen content (2010), Plant J., 62, 641-652.
[Astley 2011] Astley, H.; Parsley, K.; Aubry, S.; Chastain, C.; Burnell, J.; Webb, M.; Hibberd, J. The pyruvate, orthophosphate dikinase regulatory proteins of Arabidopsis are both bifunctional and interact with the catalytic and nucleotide-binding domains of pyruvate, orthophosphate dikinase (2011), Plant J., 68, 1070-1080.
[Trejo-Tellez 2010] Trejo-Tellez, L.; Stenzel, R.; Gomez-Merino, F.; Schmitt, J. Transgenic tobacco plants overexpressing pyruvate phosphate dikinase increase exudation of organic acids and decrease accumulation of aluminum in the roots (2010), Plant Soil, 326, 187-198.
[Doubnerova Hyskova 2014] Doubnerova Hyskova, V.; Miedzi?ska, L.; Dobra, J.; Vankova, R.; Ry?lava, H. Phosphoenolpyruvate carboxylase, NADP-malic enzyme, and pyruvate, phosphate dikinase are involved in the acclimation of Nicotiana tabacum L. to drought stress (2014), J. Plant Physiol., 171, 19-25.
[Appanna 2016] Appanna, V.P.; Alhasawi, A.A.; Auger, C.; Thomas, S.C.; Appanna, V.D. Phospho-transfer networks and ATP homeostasis in response to an ineffective electron transport chain in Pseudomonas fluorescens (2016), Arch. Biochem. Biophys., 606, 26-33.
[Saidin 2014] Saidin, S.; Yunus, M.H.; Zakaria, N.D.; Razak, K.A.; Huat, L.B.; Othman, N.; Noordin, R. Production of recombinant Entamoeba histolytica pyruvate phosphate dikinase and its application in a lateral flow dipstick test for amoebic liver abscess (2014), BMC Infect. Dis., 14, 182.
[Feng 2014] Feng, X.; Yang, C.; Zheng, W.; Wen, J. Structural and evolutionary characteristics of pyruvate phosphate dikinase in Giardia lamblia and other amitochondriate protozoa (2014), Chin. Med. Sci., 127, 4097-4103.
[Alhasawi 2016] Alhasawi, A.; Thomas, S.C.; Appanna, V.D. Metabolic networks to generate pyruvate, PEP and ATP from glycerol in Pseudomonas fluorescens (2016), Enzyme Microb. Technol., 85, 51-56.
[Rivero 2016] Rivero, L.A.; Concepcion, J.L.; Quintero-Troconis, E.; Quinones, W.; Michels, P.A.; Acosta, H. Trypanosoma evansi contains two auxiliary enzymes of glycolytic metabolism: phosphoenolpyruvate carboxykinase and pyruvate phosphate dikinase (2016), Exp. Parasitol., 165, 7-15.
[Gonzalez-Marcano 2016] Gonzalez-Marcano, E.; Acosta, H.; Mijares, A.; Concepcion, J.L. Kinetic and molecular characterization of the pyruvate phosphate dikinase from Trypanosoma cruzi (2016), Exp. Parasitol., 165, 81-87.
[Zuniga-Ripa 2014] Zuniga-Ripa, A.; Barbier, T.; Conde-Alvarez, R.; Martinez-Gomez, E.; Palacios-Chaves, L.; Gil-Ramirez, Y.; Grillo, M.J.; Letesson, J.J.; Iriarte, M.; Moriyon, I. Brucella abortus depends on pyruvate phosphate dikinase and malic enzyme but not on Fbp and GlpX fructose-1,6-bisphosphatases for full virulence in laboratory models (2014), J. Bacteriol., 196, 3045-3057.
[Deramchia 2014] Deramchia, K.; Morand, P.; Biran, M.; Millerioux, Y.; Mazet, M.; Wargnies, M.; Franconi, J.M.; Bringaud, F. Contribution of pyruvate phosphate dikinase in the maintenance of the glycosomal ATP/ADP balance in the Trypanosoma brucei procyclic form (2014), J. Biol. Chem., 289, 17365-17378.
[Rodriguez-Contreras 2014] Rodriguez-Contreras, D.; Hamilton, N. Gluconeogenesis in Leishmania mexicana: contribution of glycerol kinase, phosphoenolpyruvate carboxykinase, and pyruvate phosphate dikinase (2014), J. Biol. Chem., 289, 32989-33000.
[Wu 2013] Wu, C.; Dunaway-Mariano, D.; Mariano, P. Design, synthesis, and evaluation of inhibitors of pyruvate phosphate dikinase (2013), J. Org. Chem., 78, 1910-1922.
[Famiani 2016] Famiani, F.; Paoletti, A.; Battistelli, A.; Moscatello, S.; Chen, Z.H.; Leegood, R.C.; Walker, R.P. Phosphoenolpyruvate carboxykinase, pyruvate orthophosphate dikinase and isocitrate lyase in both tomato fruits and leaves, and in the flesh of peach and some other fruits (2016), J. Plant Physiol., 202, 34-44.
[Gonzalez-Marcano 2014] Gonzalez-Marcano, E.; Mijares, A.; Quinones, W.; Caceres, A.; Concepcion, J.L. Post-translational modification of the pyruvate phosphate dikinase from Trypanosoma cruzi (2014), Parasitol. Int., 63, 80-86.
[Wang 2015] Wang, Z.M.; Li, H.X.; Liu, X.F.; He, Y.; Zeng, H.L. Reduction of pyruvate orthophosphate dikinase activity is associated with high temperature-induced chalkiness in rice grains (2015), Plant Physiol. Biochem., 89, 76-84.
[Chen 2014] Chen, Y.B.; Lu, T.C.; Wang, H.X.; Shen, J.; Bu, T.T.; Chao, Q.; Gao, Z.F.; Zhu, X.G.; Wang, Y.F.; Wang, B.C. Posttranslational modification of maize chloroplast pyruvate orthophosphate dikinase reveals the precise regulatory mechanism of its enzymatic activity (2014), Plant Physiol., 165, 534-549.
[Jiang 2016] Jiang, L.; Chen, Y.B.; Zheng, J.; Chen, Z.; Liu, Y.; Tao, Y.; Wu, W.; Chen, Z.; Wang, B.C. Structural basis of reversible phosphorylation by maize pyruvate orthophosphate dikinase regulatory protein (2016), Plant Physiol., 170, 732-741.
[Zhang 2014] Zhang, H.; Xu, W.; Wang, H.; Hu, L.; Li, Y.; Qi, X.; Zhang, L.; Li, C.; Hua, X. Pyramiding expression of maize genes encoding phosphoenolpyruvate carboxylase (PEPC) and pyruvate orthophosphate dikinase (PPDK) synergistically improve the photosynthetic characteristics of transgenic wheat (2014), Protoplasma, 251, 1163-1173.
[Wang 2018] Wang, H.; Liu, C.; Ma, P.; Lu, C.; Li, K.; Wang, W. Functional characterization of cytosolic pyruvate phosphate dikinase gene (MecyPPDK) and promoter (mecyPPDKP) of cassava in response to abiotic stress in transgenic tobacco (2018), Crop Sci., 58, 2002-2009 .
[Wang 2020] Wang, H.; Ham, T.H.; Im, D.E.; Lar, S.M.; Jang, S.G.; Lee, J.; Mo, Y.; Jeung, J.U.; Kim, S.T.; Kwon, S.W. A new SNP in rice gene encoding pyruvate phosphate dikinase (PPDK) associated with floury endosperm (2020), Genes (Basel), 11, 465 .
[Zhang 2018a] Zhang, L.; Zhao, L.; Lin, L.; Zhao, L.; Liu, Q.; Wei, C. A novel mutation of OsPPDKB, encoding pyruvate orthophosphate dikinase, affects metabolism and structure of starch in the rice endosperm (2018), Int. J. Mol. Sci., 19, 2268 .
[Zhang 2018b] Zhang, Y.; Giuliani, R.; Zhang, Y.; Zhang, Y.; Araujo, W.L.; Wang, B.; Liu, P.; Sun, Q.; Cousins, A.; Edwards, G.; Fernie, A.; Brutnell, T.P.; Li, P. Characterization of maize leaf pyruvate orthophosphate dikinase using high throughput sequencing (2018), J. Integr. Plant Biol., 60, 670-690 .
[Minges 2017a] Minges, A.; Groth, G. Small-molecule inhibition of pyruvate phosphate dikinase targeting the nucleotide binding site (2017), PLoS ONE, 12, e0181139 .
[Minges 2017b] Minges, A.; Hoeppner, A.; Groth, G. Trapped intermediate state of plant pyruvate phosphate dikinase indicates substeps in catalytic swiveling domain mechanism (2017), Protein Sci., 26, 1667-1673 .
[Minges 2017c] Minges, A.; Ciupka, D.; Winkler, C.; Hoeppner, A.; Gohlke, H.; Groth, G. Structural intermediates and directionality of the swiveling motion of pyruvate phosphate dikinase (2017), Sci. Rep., 7, 45389 .
[Ciupka 2017] Ciupka, D.; Gohlke, H. On the potential alternate binding change mechanism in a dimeric structure of pyruvate phosphate dikinase (2017), Sci. Rep., 7, 8020 .